Organism: Homo sapiens
Source: TRRUST v2
Content: regulatory links found by sentence-based text mining and checked by hand

Repressed targets (3):
- AR (androgen receptor): PMID 18413735, 19790234
- FAS (Fas cell surface death receptor): PMID 10903433
- PCNA (proliferating cell nuclear antigen): PMID 18386260

Targets, direction not stated (1):
- ERBB2 (erb-b2 receptor tyrosine kinase 2): PMID 22899247

Transcription factor: PURA (purine rich element binding protein A)
